Organism: Saccharomyces cerevisiae S288C
EC: 5.3.1.8

Function
Involved in the synthesis of the GDP-mannose and dolichol-phosphate-mannose required for a number of critical mannosyl transfer reactions.

Reactions catalysed
Mannose 6-phosphate => β-D-Fructose 6-phosphate

Enzyme or complex: mannose-6-phosphate isomerase (PMI, UniProt P29952)